RNA-binding protein 18
KEGG ortholog K24527
Symbol: RBM18

Functional classification
- KEGG Orthology (KO) > Brite Hierarchies > Protein families: genetic information processing > Spliceosome
- Spliceosome > Other splicing related proteins > Spliceosome associated proteins (SAPs) > RNA binding proteins (RBPs)

Genes in model organisms
- Homo sapiens (human): RBM18
- Mus musculus (house mouse): Rbm18
- Drosophila melanogaster (fruit fly): CG14414
- Arabidopsis thaliana (thale cress): AT5G52545
- Rattus norvegicus (rat): Rbm18
- Danio rerio (zebrafish): rbm18
- Oryza sativa japonica (Japanese rice): 4349230

References
- Zhang H et al. RNA-Binding Proteins in Pulmonary Hypertension. Int J Mol Sci 21:E3757 (2020) doi:10.3390/ijms21113757
